A KEGG ortholog group

Reactions catalysed:
  3-Hexaprenyl-4-hydroxy-5-methoxybenzoate <=> 2-Hexaprenyl-6-methoxyphenol + CO2 (R06866)
  3-Methoxy-4-hydroxy-5-polyprenylbenzoate <=> 2-Polyprenyl-6-methoxyphenol + CO2 (R08772)

Pathways:
  Ubiquinone and other terpenoid-quinone biosynthesis (map00130)
  Metabolic pathways (map01100)
  Biosynthesis of secondary metabolites (map01110)
  Biosynthesis of cofactors (map01240)

Modules:
  Ubiquinone biosynthesis, eukaryotes, 4-hydroxybenzoate + polyprenyl-PP => ubiquinone (M00128)

Diseases:
  Coenzyme Q10 deficiency (H00999)
  Spastic ataxia (H01351)

Functional classification:
  Enzymes > 4. Lyases > 4.1  Carbon-carbon lyases > 4.1.1  Carboxy-lyases > 4.1.1.130  this ortholog

Name of this ortholog: 4-hydroxy-3-methoxy-5-polyprenylbenzoate decarboxylase
KEGG ortholog K18586
Symbol: COQ4
EC: 4.1.1.130

Genes in model organisms:
  Homo sapiens (human): COQ4
  Mus musculus (house mouse): Coq4
  Drosophila melanogaster (fruit fly): Coq4
  Caenorhabditis elegans (nematode): coq-4
  Saccharomyces cerevisiae (budding yeast): COQ4
  Arabidopsis thaliana (thale cress): AT2G03690
  Rattus norvegicus (rat): Coq4
  Danio rerio (zebrafish): coq4
  Schizosaccharomyces pombe (fission yeast): coq4
  Oryza sativa japonica (Japanese rice): 4337378, 4338019

Cross-references:
  COG: COG5031

References:
  Belogrudov GI et al. Yeast COQ4 encodes a mitochondrial protein required for coenzyme Q synthesis. Arch Biochem Biophys 392:48-58 (2001) doi:10.1006/abbi.2001.2448
  Casarin A et al. Functional characterization of human COQ4, a gene required for Coenzyme Q10 biosynthesis. Biochem Biophys Res Commun 372:35-9 (2008) doi:10.1016/j.bbrc.2008.04.172
